Published model iRS605_fixed: tRNA charging
Organism: an organism that the file does not name
19 reactions.
The model file names no subsystems; reactions are grouped by the subsystem or pathway that their identifiers have in BiGG, VMH, KEGG or MetaCyc, so a group may be only a fragment of its pathway.

1. Alanyl-tRNA synthetase, EC 6.1.1.7
   L-Alanine + ATP + tRNA(Ala) => L-Alanyl-tRNA(Ala) + AMP + Diphosphate  (cytosol)

2. Arginyl-tRNA synthetase, EC 6.1.1.19
   L-Arginine + ATP + tRNA(Arg) => AMP + L-Arginyl-tRNA(Arg) + Diphosphate  (cytosol)

3. Aspartyl-tRNA synthetase, EC 6.1.1.12, 6.1.1.23
   L-Aspartate + ATP + tRNA(Asp) => AMP + L-Aspartyl-tRNA(Asp) + Diphosphate  (cytosol)

4. Cysteinyl-tRNA synthetase, EC 6.1.1.15, 6.1.1.16
   ATP + L-Cysteine + tRNA(Cys) => AMP + L-Cysteinyl-tRNA(Cys) + Diphosphate  (cytosol)

5. Glutaminyl-tRNA synthetase, EC 6.1.1.18
   ATP + L-Glutamine + tRNA(Gln) => AMP + L-Glutaminyl-tRNA(Gln) + Diphosphate  (cytosol)

6. Glycyl-tRNA synthetase, EC 6.1.1.14
   ATP + Glycine + tRNA(Gly) => AMP + Glycyl-tRNA(Gly) + Diphosphate  (cytosol)

7. Histidyl-tRNA synthetase, EC 6.1.1.21
   ATP + L-Histidine + tRNA(His) => AMP + L-Histidyl-tRNA(His) + Diphosphate  (cytosol)

8. Isoleucyl-tRNA synthetase, EC 6.1.1.5
   ATP + L-Isoleucine + tRNA(Ile) => AMP + L-Isoleucyl-tRNA(Ile) + Diphosphate  (cytosol)

9. Leucyl-tRNA synthetase, EC 6.1.1.4
   ATP + L-Leucine + tRNA(Leu) => AMP + L-Leucyl-tRNA(Leu) + Diphosphate  (cytosol)

10. Lysyl-tRNA synthetase, EC 6.1.1.6
   ATP + L-Lysine + tRNA(Lys) => AMP + L-Lysine-tRNA (Lys) + Diphosphate  (cytosol)

11. Methionyl-tRNA synthetase, EC 6.1.1.10
   ATP + L-Methionine + tRNA(Met) => AMP + L-Methionyl-tRNA (Met) + Diphosphate  (cytosol)

12. Methionyl-tRNA formyltransferase, EC 2.1.2.9
   10-Formyltetrahydrofolate + L-Methionyl-tRNA (Met) => N-Formylmethionyl-tRNA + 5,6,7,8-Tetrahydrofolate  (cytosol)

13. Phenylalanyl-tRNA synthetase, EC 6.1.1.20
   ATP + L-Phenylalanine + tRNA(Phe) => AMP + L-Phenylalanyl-tRNA(Phe) + Diphosphate  (cytosol)

14. Prolyl-tRNA synthetase, EC 6.1.1.15
   ATP + L-Proline + tRNA(Pro) => AMP + Diphosphate + L-Prolyl-tRNA(Pro)  (cytosol)

15. Seryl-tRNA synthetase, EC 6.1.1.11
   ATP + L-Serine + tRNA(Ser) => AMP + Diphosphate + L-Seryl-tRNA(Ser)  (cytosol)

16. Threonyl-tRNA synthetase, EC 6.1.1.3
   ATP + L-Threonine + tRNA(Thr) => AMP + Diphosphate + L-Threonyl-tRNA(Thr)  (cytosol)

17. Tryptophanyl-tRNA synthetase, EC 6.1.1.2
   ATP + tRNA(Trp) + L-Tryptophan => AMP + Diphosphate + L-Tryptophanyl-tRNA(Trp)  (cytosol)

18. Tyrosyl-tRNA synthetase, EC 6.1.1.1
   ATP + tRNA(Tyr) + L-Tyrosine => AMP + Diphosphate + L-Tyrosyl-tRNA(Tyr)  (cytosol)

19. Valyl-tRNA synthetase, EC 6.1.1.9
   ATP + tRNA(Val) + L-Valine => AMP + Diphosphate + L-Valyl-tRNA(Val)  (cytosol)